Regulon: moc3 regulon
Species: Schizosaccharomyces pombe
Database: Gene Ontology annotations (PomBase)
Regulator gene: SPAC821.07c, DNA-binding transcription factor Moc3

Targets (44):
- pma1 (SPAC1071.10c), P3-type proton ATPase Pma1: target of RNA polymerase II cis-regulatory region sequence-specific DNA binding, high-throughput direct assay, PMID 40015273
- SPOM_SPAC17A2.10C (SPAC17A2.10c), uncharacterized protein: target of RNA polymerase II cis-regulatory region sequence-specific DNA binding, high-throughput direct assay, PMID 40015273
- SPOM_SPAC17A2.11 (SPAC17A2.11), uncharacterized protein: target of RNA polymerase II cis-regulatory region sequence-specific DNA binding, high-throughput direct assay, PMID 40015273
- rrp1 (SPAC17A2.12), ATP-dependent DNA helicase: target of RNA polymerase II cis-regulatory region sequence-specific DNA binding, high-throughput direct assay, PMID 40015273
- pfl2 (SPAPB15E9.01c), protein Pfl2: target of RNA polymerase II cis-regulatory region sequence-specific DNA binding, high-throughput direct assay, PMID 40015273
- SPOM_SPAPB15E9.02C (SPAPB15E9.02c), uncharacterized protein: target of RNA polymerase II cis-regulatory region sequence-specific DNA binding, high-throughput direct assay, PMID 40015273
- nat2 (SPBC106.07c), N alpha-acetylation related protein Nat2: target of RNA polymerase II cis-regulatory region sequence-specific DNA binding, high-throughput direct assay, PMID 40015273
- SPOM_SPBC12C2.03C (SPBC12C2.03c), methionine synthase reductase: target of RNA polymerase II cis-regulatory region sequence-specific DNA binding, high-throughput direct assay, PMID 40015273
- pst1 (SPBC12C2.10c), Clr6 I prime and Rpd3L histone deacetylase complex subunit Pst1: target of RNA polymerase II cis-regulatory region sequence-specific DNA binding, high-throughput direct assay, PMID 40015273
- gfa1 (SPBC12C2.11), glutamine-fructose-6-phosphate transaminase: target of RNA polymerase II cis-regulatory region sequence-specific DNA binding, high-throughput direct assay, PMID 40015273
- SPOM_SPBC12C2.14C (SPBC12C2.14c), uncharacterized protein: target of RNA polymerase II cis-regulatory region sequence-specific DNA binding, high-throughput direct assay, PMID 40015273
- cnt5 (SPBC17G9.08c), centaurin Cnt5: target of RNA polymerase II cis-regulatory region sequence-specific DNA binding, high-throughput direct assay, PMID 40015273
- rpl1102 (SPBC17G9.10), 60S ribosomal protein uL5: target of RNA polymerase II cis-regulatory region sequence-specific DNA binding, high-throughput direct assay, PMID 40015273
- pyr1 (SPBC17G9.11c), pyruvate carboxylase Pyr1: target of RNA polymerase II cis-regulatory region sequence-specific DNA binding, high-throughput direct assay, PMID 40015273
- eno101 (SPBC1815.01), enolase: target of RNA polymerase II cis-regulatory region sequence-specific DNA binding, high-throughput direct assay, PMID 40015273
- toa1 (SPBC28F2.09), transcription factor TFIIA complex large subunit Toa1: target of RNA polymerase II cis-regulatory region sequence-specific DNA binding, high-throughput direct assay, PMID 40015273
- SPOM_SPBC31A8.02 (SPBC31A8.02), pseudo: target of RNA polymerase II cis-regulatory region sequence-specific DNA binding, high-throughput direct assay, PMID 40015273
- but2 (SPBC3D6.02), But2 family protein But2: target of RNA polymerase II cis-regulatory region sequence-specific DNA binding, high-throughput direct assay, PMID 40015273
- kgd1 (SPBC3H7.03c), alpha-ketoglutarate dehydrogenase: target of RNA polymerase II cis-regulatory region sequence-specific DNA binding, high-throughput direct assay, PMID 40015273
- ofd1 (SPBC6B1.08c), 2-oxoglutarate and Fe(2+) dioxygenase domain-containing protein 1: target of RNA polymerase II cis-regulatory region sequence-specific DNA binding, high-throughput direct assay, PMID 40015273
- dsc1 (SPBC947.10), ubiquitin-protein ligase E3: target of RNA polymerase II cis-regulatory region sequence-specific DNA binding, high-throughput direct assay, PMID 40015273
- nrg1 (SPBPB2B2.01), amino-acid permease: target of RNA polymerase II cis-regulatory region sequence-specific DNA binding, high-throughput direct assay, PMID 40015273
- SPOM_SPCC1235.01 (SPCC1235.01), uncharacterized protein: target of RNA polymerase II cis-regulatory region sequence-specific DNA binding, high-throughput direct assay, PMID 40015273
- SPOM_SPCC417.15 (SPCC417.15), uncharacterized protein: target of RNA polymerase II cis-regulatory region sequence-specific DNA binding, high-throughput direct assay, PMID 40015273
- SPOM_SPCC417.16 (SPCC417.16), NADH:ubiquinone reductase complex subunit: target of RNA polymerase II cis-regulatory region sequence-specific DNA binding, high-throughput direct assay, PMID 40015273
- phf1 (SPCC4G3.07c), PHD finger domain-containing protein Phf1: target of RNA polymerase II cis-regulatory region sequence-specific DNA binding, high-throughput direct assay, PMID 40015273
- psk1 (SPCC4G3.08), serine/threonine protein kinase S6K family Psk1: target of RNA polymerase II cis-regulatory region sequence-specific DNA binding, high-throughput direct assay, PMID 40015273
- SPOM_SPCC576.17C (SPCC576.17c), pyridoxamine/pyridoxine/pyridoxal transmembrane transporter: target of RNA polymerase II cis-regulatory region sequence-specific DNA binding, high-throughput direct assay, PMID 40015273
- SPOM_SPNCRNA.1116 (SPNCRNA.1116), ncRNA: target of RNA polymerase II cis-regulatory region sequence-specific DNA binding, high-throughput direct assay, PMID 40015273
- SPOM_SPNCRNA.1165 (SPNCRNA.1165), ncRNA: target of RNA polymerase II cis-regulatory region sequence-specific DNA binding, high-throughput direct assay, PMID 40015273
- SPOM_SPNCRNA.1218 (SPNCRNA.1218), ncRNA: target of RNA polymerase II cis-regulatory region sequence-specific DNA binding, high-throughput direct assay, PMID 40015273
- SPOM_SPNCRNA.1351 (SPNCRNA.1351), ncRNA: target of RNA polymerase II cis-regulatory region sequence-specific DNA binding, high-throughput direct assay, PMID 40015273
- SPOM_SPNCRNA.1425 (SPNCRNA.1425), ncRNA: target of RNA polymerase II cis-regulatory region sequence-specific DNA binding, high-throughput direct assay, PMID 40015273
- SPOM_SPNCRNA.1450 (SPNCRNA.1450), ncRNA: target of RNA polymerase II cis-regulatory region sequence-specific DNA binding, high-throughput direct assay, PMID 40015273
- SPOM_SPNCRNA.1515 (SPNCRNA.1515), ncRNA: target of RNA polymerase II cis-regulatory region sequence-specific DNA binding, high-throughput direct assay, PMID 40015273
- prl32 (SPNCRNA.32), ncRNA: target of RNA polymerase II cis-regulatory region sequence-specific DNA binding, high-throughput direct assay, PMID 40015273
- SPOM_SPNCRNA.359 (SPNCRNA.359), ncRNA: target of RNA polymerase II cis-regulatory region sequence-specific DNA binding, high-throughput direct assay, PMID 40015273
- SPOM_SPNCRNA.397 (SPNCRNA.397), ncRNA: target of RNA polymerase II cis-regulatory region sequence-specific DNA binding, high-throughput direct assay, PMID 40015273
- SPOM_SPNCRNA.917 (SPNCRNA.917), ncRNA: target of RNA polymerase II cis-regulatory region sequence-specific DNA binding, high-throughput direct assay, PMID 40015273
- SPOM_SPNCRNA.92 (SPNCRNA.92), ncRNA: target of RNA polymerase II cis-regulatory region sequence-specific DNA binding, high-throughput direct assay, PMID 40015273
- SPOM_SPNCRNA.93 (SPNCRNA.93), ncRNA: target of RNA polymerase II cis-regulatory region sequence-specific DNA binding, high-throughput direct assay, PMID 40015273
- SPOM_SPNCRNA.934 (SPNCRNA.934), ncRNA: target of RNA polymerase II cis-regulatory region sequence-specific DNA binding, high-throughput direct assay, PMID 40015273
- SPOM_SPNCRNA.954 (SPNCRNA.954), ncRNA: target of RNA polymerase II cis-regulatory region sequence-specific DNA binding, high-throughput direct assay, PMID 40015273
- snR33 (SPSNORNA.38), ncRNA: target of RNA polymerase II cis-regulatory region sequence-specific DNA binding, high-throughput direct assay, PMID 40015273
